MNXR206935: reaction in the MetaNetX namespace

Reaction: phosphatidate(2-) + N-octadecanoyl ethanolamine = 1-octadecanoyl-sn-glycero-3-phosphoethanolamine + H2O
Not balanced or not checked.
Compounds:
- phosphatidate(2-) (MNXM1564049; vmhM:pa_hs), C5H5O8P*2, charge -2, SMILES [*]C(=O)OCC(COP(=O)([O-])[O-])OC([*])=O
- N-octadecanoyl ethanolamine (MNXM82718; chebi:85299), C20H41NO2, charge 0, SMILES CCCCCCCCCCCCCCCCCC(=O)NCCO
- 1-octadecanoyl-sn-glycero-3-phosphoethanolamine (MNXM722840; chebi:75036), C23H48NO7P, charge 0, SMILES CCCCCCCCCCCCCCCCCC(=O)OC[C@@H](O)COP(=O)([O-])OCC[NH3+]
- H2O (WATER; mnx:WATER), H2O, charge 0, SMILES [H]O[H]

The same reaction in each source database:
- VMH STEETH: Water + 1-Stearoylglycerophosphoethanolamine => phosphatidate(2-) + Stearoyl Ethanolamide
